Illustration of the WNK-SPAK/OSR1-CCCs cascade in nervous and non-nervous system diseases
The WNK-SPAK/OSR1 Kinases and the Cation-Chloride Cotransporters as Therapeutic Targets for Neurological Diseases. Huachen Huang, et al. Aging Dis. 2019 Jun;10(3):626-636. PMC6538211, F2

Mutations of E3 ubiquitin ligase components cullin 3 (CUL3) and kelch-like 3 (KLHL3) were identified to cause Pseudohypoaldosteronism type II (PHAII) with increased WNK1 and WNK4 abundance in kidney. Gene mutations in WNK1 and WNK4 also cause PHAII with compromised cell volume homeostasis. In addition, osmotic stress can trigger WNK-SPAK/OSR1 complex activation, which leads to downstream phosphorylation of CCCs, especially stimulatory phosphorylation of NKCC1 and inhibitory phosphorylation of KCCs. Overstimulation of NKCC1 increases cytotoxic edema, enlarges infarction, and worsens neurobehavioral function in ischemic stroke. Hyperactive NKCC1 increases CSF secretion by the choroid plexus epithelium and causes post-hemorrhagic hydrocephalus after intraventricular hemorrhage. On the other hand, phosphorylation of KCC2 by WNK-SPAK/OSR1 decreases its Cl- efflux and reduces GABA-mediated inhibition of spinal nerve transmission and causes neuropathic pain. To date, no direct evidence links oxidative stress or inflammation to WNK activation in the nervous system. However, oxidative stress can directly activate SPAK/OSR1, which in turn regulates WNK activity, thus indirectly activates WNK; inflammation-induced stimulation of the WNK-SPAK/OSR1 pathway could also increase WNK activity. Dysfunction of KCC3, such as via KCC3 mutation, leads to compromised cell volume homeostasis and causes hereditary motor and sensory neuropathy with agenesis of the corpus callosum (HMSN/ACC), hearing loss and a reduced threshold for seizure. Hereditary sensory and autonomic neuropathy type II (HSANII) caused by HSN2 gene mutations leads to a loss-of-function for WNK1 activity. Taken together, the WNK-SPAK/OSR1-CCC signaling pathway emerges as a new therapeutic target for nervous and non-nervous system disorders.

Candidate Homo sapiens genes, from OCR of the figure and alias matching: WNK4, WNK1, C3
Candidate Mus musculus genes, from OCR of the figure and alias matching: Wnk4, Wnk1, Acc, C3
